Pathway figure: Anti-Inflammatory Effects of Peripheral Dopamine
Paper: Anti-Inflammatory Effects of Peripheral Dopamine. Shaun C. Moore, et al. Int J Mol Sci. 2023 Sep;24(18):13816. PMC10530375, F3
Automatic matches of the figure's words to Homo sapiens gene names (unchecked): WNT5A, GSK3B, CTNNB1, WNT3A

Caption: Pathways involved in the protective effect of D2R in the kidney. D2R stimulation, either by G-protein-dependent or G-protein-independent, β-arrestin-2- dependent pathways, increases the expression of miR-217, which downregulates the expression of Wnt5a and by a Wnt non-canonical pathway decreases the transcription of TGF-β1 and results in a decrease in fibrosis. The D2R β-arrestin-2-dependent pathway causes the recruitment of protein phosphatase 2 A (PP2A) and serine/threonine kinase AKT to the β-arrestin-2/D2R complex. PP2A dephosphorylates and inactivates AKT. AKT downregulates the expression of NF-kB and the transcription of a number of inflammatory factors. AKT also regulates through phosphorylation glycogen synthase kinase β (GSK3β), another key signaling kinase. In its non-phosphorylated state, GSK3β is constitutively active, whereas AKT-induced phosphorylation inactivates GSK3β and inhibits β-catenin-driven changes in gene expression, including Wnt3a, resulting in the regulation of cell proliferation.
